A KEGG ortholog group

[Reactions catalysed]
2 gamma-L-Glutamyl-L-cysteine + NADP+ <=> Bis-gamma-glutamylcystine + NADPH + H+ (R02742)

[Pathways]
Glutathione metabolism (map00480)
Metabolic pathways (map01100)

[Functional classification]
Enzymes > 1. Oxidoreductases > 1.8  Acting on a sulfur group of donors > 1.8.1  With NAD+ or NADP+ as acceptor > 1.8.1.13  this ortholog

Name of this ortholog: bis-gamma-glutamylcystine reductase
KEGG ortholog K03423
EC: 1.8.1.13

[Cross-references]
COG: COG1249
GO: 0047135

[References]
Kim J and Copley SD. The orphan protein bis-gamma-glutamylcystine reductase joins the pyridine nucleotide disulfide reductase family. Biochemistry 52:2905-13 (2013) doi:10.1021/bi4003343
